Organism: Homo sapiens
Category: Drug Action

## Description
Nisoldipine is a calcium channel blocker used as monotherapy or combined with other drugs for the treatment of hypertension. It can be found under the brand name Sular. Nisoldipine is a 1,4-dihydropyridine calcium channel blocker. It acts primarily on vascular smooth muscle cells by stabilizing voltage-gated L-type calcium channels in their inactive conformation. By inhibiting the influx of calcium in smooth muscle cells, nisoldipine prevents calcium-dependent smooth muscle contraction and subsequent vasoconstriction. Nisoldipine may be used in alone or in combination with other agents in the management of hypertension. By deforming the channel, inhibiting ion-control gating mechanisms, and/or interfering with the release of calcium from the sarcoplasmic reticulum, Nisoldipine inhibits the influx of extracellular calcium across the myocardial and vascular smooth muscle cell membranes. It targets the alpha-1C, alpha-2/delta-1, beta-2, alpha-1D, and alpha-1S subunits of the channel. The decrease in intracellular calcium inhibits the contractile processes of the myocardial smooth muscle cells, causing dilation of the coronary and systemic arteries, increased oxygen delivery to the myocardial tissue, decreased total peripheral resistance, decreased systemic blood pressure, and decreased afterload. Nisoldipine is administered as an oral tablet. Some side effects of using nisoldipine may include headache, upset stomach, dizziness, and flushing.

## Proteins
Myosin light chain kinase, smooth muscle (MYLK, Q15746); Voltage-dependent L-type calcium channel subunit beta-1 (CACNB1, Q02641); Voltage-dependent L-type calcium channel subunit alpha-1C (CACNA1C, Q13936); Myosin light chain 3 (MYL3, P08590); Inositol 1,4,5-trisphosphate receptor type 1 (ITPR1, Q14643); Voltage-dependent calcium channel subunit alpha-2/delta-1 (CACNA2D1, P54289); Calmodulin; Kinase

## Genes in the diagram
PPP1CB, CALM1

## Compounds and other labels in the diagram
Activation; Calcium; Inhibition; Magnesium; Manganese; Nisoldipine; Protein

## References
PMID 29126136, PMID 14530219, PMID 11720635, PMID 3417683, PMID 3357795, PMID 2789520, PMID 10198165, PMID 8575746, PMID 9160829, PMID 6385987, PMID 7925473, PMID 12508121, PMID 2843813

Pathway: Nisoldipine Action Pathway (New) (SMP0126300, PW127892)